Caption: Carotenoid biosynthetic pathway in wheat. PSY, phytoene synthase; PDS, phytoene desaturase; ZDS, zeta-carotene desaturase; CRTISO, carotene isomerase; LCYB, lycopene β-cyclase; LCYE, lycopene ε-cyclase; HYDB, β-carotene hydroxylase; CYP, carotenoid ε-hydroxylase (cytochrome P450 type).
Paper: The lycopene β-cyclase plays a significant role in provitamin A biosynthesis in wheat endosperm. Jian Zeng, et al. BMC Plant Biol. 2015;15:112. PMC4433027, F1
Pathway figure: Carotenoid biosynthetic pathway in wheat
